Organism: Campylobacter lari (strain RM2100 / D67 / ATCC BAA-1060)

Sub-pathway: 7,8-dihydroneopterin triphosphate from GTP
Step 1 of 1: GTP cyclohydrolase 1, gene folE (Cla_1481), UniProt B9KDZ8, EC 3.5.4.16
  GTP + H2O = 7,8-dihydroneopterin 3'-triphosphate + formate + H(+) [RHEA:17473]
  Evidence for the pathway: by sequence model

Pathway: 7,8-dihydroneopterin triphosphate biosynthesis (cofactor biosynthesis) in Campylobacter lari (strain RM2100 / D67 / ATCC BAA-1060).
